Caption: PAK1 and GEF-H1 in ANP-induced microtubule stabilization and attenuation of thrombin- and ventilator-induced endothelial hyperpermeability and acute lung injury. Thrombin or HTV-related pathologic mechanical forces induce peripheral microtubule disassembly, activation of microtubule-released Rho-specific GEF-H1, and stimulation of the Rho-dependent pathway of endothelial permeability and lung barrier dysfunction. ANP stimulates Rac GTPase and its effector PAK1, which down-regulates GEF-H1 activity via phosphorylation at Ser885. In addition, PAK1 stabilizes microtubules and promotes GEF-H1 recruitment to MT and further GEF-H1 inactivation. As a result, ANP-induced GEF-H1 inactivation and MT stabilization reduce RhoA signaling, abrogate barrier-disruptive effects of pathologic mechanical and chemical stimulation, and prevent increased vascular leak associated with ALI/ARDS.
Paper: Control of Vascular Permeability by Atrial Natriuretic Peptide via a GEF-H1-dependent Mechanism. Xinyong Tian, et al. J Biol Chem. 2014 Feb 21;289(8):5168-5183. PMC3931074, F14
Pathway figure: PAK1 and GEF-H1 in ANP-induced microtubule stabilization and attenuation of thrombin- and ventilator-induced endothelial hyperpermeability and acute lung injury
